Disease: Punctate palmoplantar keratoderma
KEGG disease H01404
Category: Congenital malformation

Punctate palmoplantar keratodermas (PPKPs) are rare autosomal-dominant inherited skin diseases that are characterized by multiple hyperkeratotic plaques distributed on the palms and soles. PPKPs are classified into 3 types; PPKP1 (Brauer-Buschke-Fischer disease), PPKP2 (porokeratosis punctata palmaris et plantaris), and PPKP3 (Acrokeratoelastoidosis lichenoides). PPKP has previously been mapped to chromosomal region 15q22-15q24 and region 8q24.13-8q24.21, but the molecular basis has not been identified yet. Recently, it has been reported that nonsense mutations in AAGAB gene cause PPKP1.

Genes:
  (PPKP1A) AAGAB (alpha and gamma adaptin binding protein)

Parent group:
  Palmoplantar keratoderma

Subgroups:
  Brauer-Buschke-Fischer disease
  Porokeratosis punctata palmaris et plantaris
  Acrokeratoelastoidosis

Classification:
  Human diseases in ICD-11 classification > 14 Diseases of the skin > Genetic or developmental disorders affecting the skin > EC20  Genetic disorders of keratinisation

Cross-references:
  ICD-11: EC20.32
  MeSH: C536161
  OMIM: 148600

References:
  Giehl KA et al. Nonsense mutations in AAGAB cause punctate palmoplantar keratoderma type Buschke-Fischer-Brauer. Am J Hum Genet 91:754-9 (2012) doi:10.1016/j.ajhg.2012.08.024
  Pohler E et al. Haploinsufficiency for AAGAB causes clinically heterogeneous forms of punctate palmoplantar keratoderma. Nat Genet 44:1272-6 (2012) doi:10.1038/ng.2444
